EC 1.14.20.7: 2-oxoglutarate/L-arginine monooxygenase/decarboxylase (succinate-forming) (BRENDA) (part 2 of 2)

Subunits:
- monomer (1 * 39444, calculated, 1 * 42000, SDS-PAGE); Pseudomonas syringae [Fukuda 1992b]
- monomer (1 * 40000, recombinant detagged enzyme, SDS-PAGE, 1 * 39670, recombinant detagged enzyme, mass spectrometry); Pseudomonas savastanoi pv. phaseolicola [Martinez 2016]
- monomer (1 * 42000, SDS-PAGE); Pseudomonas syringae [Nagahama 1991]

Molecular weight:
- 36000 Da (gel filtration); Pseudomonas syringae [Fukuda 1992b, Nagahama 1991]
- 39370 Da (recombinant detagged enzyme, gel filtration); Pseudomonas savastanoi pv. phaseolicola [Martinez 2016]
- 39444 Da (1 * 39444, calculated, 1 * 42000, SDS-PAGE); Pseudomonas syringae [Fukuda 1992b]
- 42000 Da (1 * 39444, calculated, 1 * 42000, SDS-PAGE); Pseudomonas syringae [Fukuda 1992b]
- 42000 Da (1 * 42000, SDS-PAGE); Pseudomonas syringae [Nagahama 1991]

pH optimum:
- 6-7.5 (broad optimum); Pseudomonas savastanoi pv. phaseolicola [Martinez 2016]
- 7-7.5; Pseudomonas syringae [Nagahama 1991]
- 7.2 (assay at); Pseudomonas syringae [Lynch 2016b]

pH range:
- 6-9 (over 50% of maximal activity within this range); Pseudomonas savastanoi pv. phaseolicola [Martinez 2016]

Temperature optimum:
- 20-25 °C; Pseudomonas syringae [Nagahama 1991]
- 25 °C (assay at); Pseudomonas savastanoi pv. phaseolicola [Martinez 2016]
- 30 °C (assay at); Pseudomonas syringae [Lynch 2016b]

pI:
- 5.9 (isoelectric focusing); Pseudomonas syringae [Nagahama 1991]

Thermal stability:
- 30 °C (stable below); Pseudomonas syringae [Nagahama 1991]

Crystal structure:
- analysis of crystal structure of the enzyme in complex with several ligands, detailed overview; Pseudomonas savastanoi pv. phaseolicola [Martinez 2017]
- in complex with manganese and 2-oxoglutarate, with manganese and the buffer bis-Tris-propane, and in complex with iron, L-Arg, and N-oxalylglycine, sitting drop vapor diffusion method, using 17.5-25% (w/v) polyethylene glycol (PEG) 3350 and 6000; Pseudomonas savastanoi pv. phaseolicola [Zhang 2017]

Cloning:
- expressed in Escherichia coli BL21(DE3) cells; Pseudomonas syringae, Pseudomonas savastanoi pv. phaseolicola [Eckert 2014, Zhang 2017]
- expressed in Escherichia coli MG1655 cells; Escherichia coli [Lynch 2016a]
- expressed in Saccharomyces cerevisiae strain SCNJ03; Pseudomonas syringae [Johansson 2014b]
- expression in Escherichia coli; Pseudomonas syringae [Fukuda 1992b, Nagahama 1998]
- gene efe, codon optimization, gene synthesis, and construction of the self-replicating wide-host-range pDF-series vectors, recombinant expression in Synechocystis sp. strain PCC 6803, the cyanobacterial system is highly unstable resulting in rapid development of mutants that lost the capability to synthesize ethylene, N-terminally His6-tagged enzyme expression in Escherichia coli. Ethylene synthesis in Escherichia coli and Synechocystis using three different metal-inducible promoters from cyanobacteria, expression rates and genomic structure of the native metal-inducible promoter elements, method development, overview; Pseudomonas syringae [Guerrero 2012]
- gene efe, large scale expression of His6-tagged enzyme in Escherichia coli strain BL21 Gold (DE3), method optimization and evaluation; Pseudomonas savastanoi pv. phaseolicola [Martinez 2016]
- gene efe, recombinant expression in Escherichia coli strain MG1655, importance of promoter strength on the expression of enzyme EFE in Escherichia coli with stronger promoters producing elevated levels of ethylene, e.g. the Amaranthus hybridus chloroplast psbA promoter (PpsbA), expression method optimization, overview; Pseudomonas syringae [Lynch 2016b]
- recombinant expression of wild-type and mutant enzymes; Pseudomonas savastanoi pv. phaseolicola [Martinez 2017]

Purification:
- from cell-free extract; Pseudomonas syringae [Nagahama 1991]
- His-Trap column chromatography; Pseudomonas savastanoi pv. phaseolicola [Zhang 2017]
- recombinant enzyme; Pseudomonas syringae [Nagahama 1998]
- recombinant His-tagged enzyme from Escherichia coli strain BL21 Gold (DE3) by nickel affinity chromatography, tag cleavage by a TEV protease mutant, and another step of nickel affinity chromatography, and dialysis of the flow through; Pseudomonas savastanoi pv. phaseolicola [Martinez 2016]
- recombinant N-terminally His6-tagged enzyme from Escherichia coli by nickel affinity chromatography; Pseudomonas syringae [Guerrero 2012]

Application:
- synthesis (biological ethylene production can be achieved via expression of the ethylene-forming enzyme (EFE), found in some bacteria and fungi. It has the potential to provide a sustainable alternative to steam cracking. Ethylene is an important industrial compound for the production of a wide variety of plastics and chemicals); Pseudomonas syringae [Lynch 2016b]

Names used:
- cf. EC 1.13.12.19; Pseudomonas savastanoi pv. phaseolicola [Martinez 2016]
- 2-oxoglutarate-dependent ethylene/succinate-forming enzyme; Pseudomonas syringae [Guerrero 2012]
- 2-oxoglutarate-dependent oxygenase-type ethylene-forming-enzyme; Fusarium mangiferae [Ansari 2012]
- 2-oxoglutarate-Fe(II) oxygenase; Pseudomonas savastanoi pv. phaseolicola [Martinez 2016]
- 2OG-Fe(II) oxygenase; Pseudomonas savastanoi pv. phaseolicola [Martinez 2016]
- EFE; Pseudomonas syringae, Fusarium mangiferae, Pseudomonas savastanoi pv. phaseolicola, Synechocystis sp. PCC 6803, Escherichia coli, Penicillium digitatum [Fukuda 1992a, Fukuda 1992b, Ansari 2012, Guerrero 2012, Martinez 2016, Zavrel 2016, Eckert 2014, Lynch 2016a, Johansson 2014a, Johansson 2014b, Martinez 2017, Veetil 2017, Zhang 2017, Lynch 2016b]
- ethylene forming enzyme; Pseudomonas syringae, Pseudomonas savastanoi pv. phaseolicola, Penicillium digitatum, Synechocystis sp. PCC 6803 [Guerrero 2012, Johansson 2014a, Veetil 2017]
- ethylene-forming enzyme; Pseudomonas syringae, Pseudomonas savastanoi pv. phaseolicola, Synechocystis sp. PCC 6803, Escherichia coli [Fukuda 1992a, Fukuda 1992b, Martinez 2016, Zavrel 2016, Eckert 2014, Lynch 2016a, Johansson 2014b, Martinez 2017, Zhang 2017, Lynch 2016b]

References:
[Fukuda 1992a] Fukuda, H.; Ogawa, T.; Tazaki, M.; Nagahama, K.; Fujii, T.; Tanase, S.; Morino, Y. Two reactions are simultaneously catalyzed by a single enzyme: The arginine-dependent simultaneous formation of two products, ethylene and succinate, from 2-oxoglutarate by an enzyme from Pseudomonas syringae (1992), Biochem. Biophys. Res. Commun., 188, 483-489.
[Fukuda 1992b] Fukuda, H.; Ogawa, T.; Ishihara, K.; Fujii, T.; Nagahama, K.; Omata, T.; Inoue, Y.; Tanase, S.; Morino, Y. Molecular cloning in Escherichia coli, expression, and nucleotide sequence of the gene for the ethylene-forming enzyme of Pseudomonas syringae pv. phaseolicola PK2 (1992), Biochem. Biophys. Res. Commun., 188, 826-832.
[Nagahama 1998] Nagahama, K.; Yoshino, K.; Matsuoka, M.; Tanase, S.; Ogawa, T.; Fukuda, H. Site-directed mutagenesis of histidine residues in the ethylene-forming enzyme from Pseudomonas syringae (1998), J. Ferment. Bioeng., 85, 255-258.
[Nagahama 1991] Nagahama, K.; Ogawa, T.; Fujii, T.; Tazaki, M.; Tanase, S.; Morino, Y.; Fukuda, H. Purification and properties of an ethylene-forming enzyme from Pseudomonas syringae pv. Phaseolicola PK2 (1991), J. Gen. Microbiol., 137, 2281-2286.
[Ansari 2012] Ansari, M.W.; Shukla, A.; Pant, R.C.; Tuteja, N. First evidence of ethylene production by Fusarium mangiferae associated with mango malformation (2012), Plant Signal. Behav., 8, 86-90.
[Guerrero 2012] Guerrero, F.; Carbonell, V.; Cossu, M.; Correddu, D.; Jones, P.R. Ethylene synthesis and regulated expression of recombinant protein in Synechocystis sp. PCC 6803 (2012), PLoS ONE, 7, e50470.
[Martinez 2016] Martinez, S.; Hausinger, R.P. Biochemical and spectroscopic characterization of the non-heme Fe(II)- and 2-oxoglutarate-dependent ethylene-forming enzyme from Pseudomonas syringae pv. phaseolicola PK2 (2016), Biochemistry, 55, 5989-5999 .
[Zavrel 2016] Zavrel, T.; Knoop, H.; Steuer, R.; Jones, P.R.; Cerveny, J.; Trtilek, M. A quantitative evaluation of ethylene production in the recombinant cyanobacterium Synechocystis sp. PCC 6803 harboring the ethylene-forming enzyme by membrane inlet mass spectrometry (2016), Biores. Technol., 202, 142-151 .
[Eckert 2014] Eckert, C.; Xu, W.; Xiong, W.; Lynch, S.; Ungerer, J.; Tao, L.; Gill, R.; Maness, P.; Yu, J. Ethylene-forming enzyme and bioethylene production (2014), Biotechnol. Biofuels, 7, 33 .
[Lynch 2016a] Lynch, S.; Eckert, C.; Yu, J.; Gill, R.; Maness, P.C. Overcoming substrate limitations for improved production of ethylene in E. coli (2016), Biotechnol. Biofuels, 9, 3.
[Johansson 2014a] Johansson, N.; Persson, K.O.; Larsson, C.; Norbeck, J. Comparative sequence analysis and mutagenesis of ethylene forming enzyme (EFE) 2-oxoglutarate/Fe(II)-dependent dioxygenase homologs (2014), BMC Biochem., 15, 22 .
[Johansson 2014b] Johansson, N.; Persson, K.O.; Quehl, P.; Norbeck, J.; Larsson, C. Ethylene production in relation to nitrogen metabolism in Saccharomyces cerevisiae (2014), FEMS Yeast Res., 14, 1110-1118 .
[Martinez 2017] Martinez, S.; Fellner, M.; Herr, C.Q.; Ritchie, A.; Hu, J.; Hausinger, R.P. Structures and mechanisms of the non-heme Fe(II)- and 2-oxoglutarate-dependent ethylene-forming enzyme Substrate binding creates a twist (2017), J. Am. Chem. Soc., 139, 11980-11988 .
[Veetil 2017] Veetil, V.P.; Angermayr, S.A.; Hellingwerf, K.J. Ethylene production with engineered Synechocystis sp PCC 6803 strains (2017), Microb. Cell Fact., 16, 34 .
[Zhang 2017] Zhang, Z.; Smart, T.J.; Choi, H.; Hardy, F.; Lohans, C.T.; Abboud, M.I.; Richardson, M.S.W.; Paton, R.S.; McDonough, M.A.; Schofield, C.J. Structural and stereoelectronic insights into oxygenase-catalyzed formation of ethylene from 2-oxoglutarate (2017), Proc. Natl. Acad. Sci. USA, 114, 4667-4672 .
[Lynch 2016b] Lynch, S.; Eckert, C.; Yu, J.; Gill, R.; Maness, P.C. Overcoming substrate limitations for improved production of ethylene in E. coli (2016), Biotechnol. Biofuels, 9, 3-13 .